Ligand: egl-20
Organism: Caenorhabditis elegans

Receptors in cell-cell communication lists:
- cam-1 (Tyrosine-protein kinase receptor cam-1): listed by Armingol 2022; Wnt signaling; secreted; Wnt to Wnt-Receptor (Antagonistic activity); literature supported
- cfz-2 (Frizzled-2): listed by Armingol 2022; Wnt signaling; secreted; Wnt to Frizzled; literature supported
- fmi-1 (Cadherin EGF LAG seven-pass G-type receptor fmi-1): listed by Armingol 2022; Wnt signaling; secreted; Wnt to Flamingo PCP pathway; literature supported
- lin-17: listed by Armingol 2022; Wnt signaling; secreted; Wnt to Frizzled; literature supported
- lin-18 (Inactive tyrosine-protein kinase RYK): listed by Armingol 2022; Wnt signaling; secreted; Wnt to Frizzled; literature supported
- mig-1: listed by Armingol 2022; Wnt signaling; secreted; Wnt to Frizzled; literature supported
- mom-5 (Protein mom-5): listed by Armingol 2022; Wnt signaling; secreted; Wnt to Frizzled; literature supported
- vang-1: listed by Armingol 2022; Wnt signaling; secreted; Wnt to Complex with Frizzled (Antagonistic effect); literature supported